Regulation of Notch signaling
Signed pathway graph from NCI-PID. Organism: Homo sapiens.

- Gamma Secretase activates or gives rise to (+) NOTCH3; NICD 1754-2555; NOTCH2; DLL1
- ADAM10 activates or gives rise to (+) NEXT 1721-2555; DLL1
- NOTCH1 19-2555 activates or gives rise to (+) NOTCH1 19-2555
- endocytosis activates or gives rise to (+) NOTCH1 heterodimer; NECD/DSL
- ADAM12 activates or gives rise to (+) DLL1
- CBL promotes (+) proteasomal ubiquitin-dependent protein catabolic process (process)
- DMN1/GTP activates or gives rise to (+) NECD/DSL
- EPS15 activates or gives rise to (+) NECD/DSL
- LNX1 activates or gives rise to (+) NUMB
- NUMB promotes (+) proteasomal ubiquitin-dependent protein catabolic process (process)
- NUMB/ITCH is a complex of ITCH, NUMB
- NUMB/ITCH activates or gives rise to (+) NOTCH1 heterodimer
- NOTCH1 heterodimer is a complex of FURIN, NOTCH1 19-2555
- NOTCH1 heterodimer activates or gives rise to (+) NOTCH1 heterodimer
- NOTCH1 heterodimer promotes (+) proteasomal ubiquitin-dependent protein catabolic process (process)
- NOTCH1 heterodimer/NB-3 is a complex of cell-cell signaling, CNTN6, NOTCH1 heterodimer
- NOTCH1 heterodimer/DNER is a complex of cell-cell signaling, DNER, NOTCH1 heterodimer
- NOTCH1 heterodimer/CNTN1 is a complex of cell-cell signaling, CNTN1, NOTCH1 heterodimer
- NOTCH1 heterodimer/DLK1 is a complex of DLK1, NOTCH1 heterodimer
- NOTCH1 heterodimer/MAGP1-2 is a complex of MAGP1-2, NOTCH1 heterodimer
- NOTCH1 heterodimer/MAGP1-2 activates or gives rise to (+) NECD/MAGP1-2
- MARK2 activates or gives rise to (+) MIB1
- MIB1 activates or gives rise to (+) DSL ligands
- MIB1 promotes (+) degradation (process)
- NEURL activates or gives rise to (+) JAG1
- JAG1 promotes (+) degradation (process)
- NOTCH1/Jagged 1 is a complex of cell-cell signaling, JAG1, NOTCH1 19-2555
- RAB11/GTP activates or gives rise to (+) DSL ligands
- SCF/SEL10 promotes (+) proteasomal ubiquitin-dependent protein catabolic process (process)
- NOTCH1 heterodimer/DSL is a complex of DLL3, cell-cell signaling, receptor clustering, DSL ligands, NOTCH1 heterodimer
- NECD/DSL is a complex of MFAP5, NOTCH1 heterodimer/DSL
- NTMIC 1665-2555 is released or formed from NOTCH1 heterodimer/DSL
- NTMIC 1665-2555 activates or gives rise to (+) NEXT 1721-2555
- NTMIC 1665-2555 promotes (+) proteasomal ubiquitin-dependent protein catabolic process (process)
- NEXT 1721-2555 activates or gives rise to (+) NICD 1754-2555
- NICD 1754-2555 is released or formed from Gamma Secretase, NOTCH1 heterodimer/CNTN1, NOTCH1 heterodimer/DNER, NOTCH1 heterodimer/NB-3
- NICD 1754-2555 activates or gives rise to (+) NICD 1754-2555
- NICD 1754-2555 promotes (+) proteasomal ubiquitin-dependent protein catabolic process (process)
- NOTCH2 heterodimer is a complex of NOTCH2
- NOTCH2 heterodimer/DSL is a complex of cell-cell signaling, DSL ligands, NOTCH2 heterodimer
- NECD2/DSL is a complex of NOTCH2 heterodimer/DSL
- NOTCH2 heterodimer/CNTN1 is a complex of cell-cell signaling, CNTN1, NOTCH2 heterodimer
- NOTCH2 is released or formed from Gamma Secretase, NOTCH2 heterodimer/DSL, NOTCH2 heterodimer/CNTN1
- NOTCH2 activates or gives rise to (+) NOTCH2
- NOTCH3 heterodimer/DSL is a complex of cell-cell signaling, DSL ligands, NOTCH3 heterodimer
- NOTCH3 is released or formed from NOTCH3 heterodimer/DSL
- NOTCH3 activates or gives rise to (+) NOTCH3
- NOTCH3 heterodimer is a complex of NOTCH3
- NECD3/DSL is a complex of NOTCH3 heterodimer/DSL
- NOTCH4 is released or formed from Gamma Secretase, NOTCH4/Delta 4
- NOTCH4 activates or gives rise to (+) NOTCH4
- NOTCH4/Delta 4 is a complex of cell-cell signaling, DLL4, NOTCH4

Genes (24): ADAM10, ADAM12, CBL, CNTN1, CNTN6, DLK1, DLL1, DLL3, DLL4, DNER, EPS15, FURIN, ITCH, JAG1, LNX1, MARK2, MFAP5, MIB1, NEURL1, NOTCH1, NOTCH2, NOTCH3, NOTCH4, NUMB